bis(monoacylglyceryl)phosphate
Bos taurus, Comparative Toxicogenomics Database, MeSH C012786

Interactions in context:
- SMPD1 protein affects the reaction [bis(monoacylglyceryl)phosphate results in increased abundance of Ceramides] (PMID 20061541)
